Reaction catalysed:
- a 16alpha-hydroxysteroid = a 16beta-hydroxysteroid
Rhea reactions: a 16alpha-hydroxysteroid = a 16beta-hydroxysteroid (RHEA:15829)

This is EC 5.1.99.2, 16-hydroxysteroid epimerase.
Class: Isomerases (EC 5.-.-.-) > Racemases and epimerases (EC 5.1.-.-) > Acting on other compounds (EC 5.1.99.-)
